Text mining of the figure suggests these Homo sapiens genes: KEAP1, ELF2, GSK3B, BAX, ATF4

Caption: The protective mechanism of curcumin by the UPR-Nrf2 pathway after DAI. When ER stress appeared as a result of abnormal protein aggregation after DAI, curcumin increased the expression of Nrf2 and promoted its nuclear translocation. Moreover, curcumin also promoted PERK phosphorylation to dissociate Nrf2 from Keap1 in the cytoplasm and enable its translocation to the nucleus. Nrf2 in the nucleus combined with ARE and upregulated the expression of ATF4 to maintain intracellular homeostasis and promote cell survival by the following mechanisms: (i) The upregulation of the antioxidant response, such as HO-1, and other unfolded protein response-target genes such as XBP1; (ii) inhibition of the expression of BACE1 and GSK-3β to reduce β-APP and p-tau aggregation in neurons; and (iii) inhibition of the expression of ER-stress-associated apoptosis genes, such as CHOP, Bax, and caspase-3. On the basis of our study, we suggest that curcumin strengthens the unfolded protein response process by promoting the phosphorylation of PERK and the nuclear translocation of dissociated Nrf2. DAI, diffuse axonal injury; ER, endoplasmic reticulum.
Paper: Curcumin mitigates axonal injury and neuronal cell apoptosis through the PERK/Nrf2 signaling pathway following diffuse axonal injury. Tingqin Huang, et al. Neuroreport. 2018 May 23;29(8):661-677. PMC5959262, F8
Pathway figure: The protective mechanism of curcumin by the UPR-Nrf2 pathway after DAI
